Equation: 10-formyltetrahydrofolyl-(gamma-L-Glu)(n) + L-glutamate + ATP = 10-formyltetrahydrofolyl-(gamma-L-Glu)(n+1) + ADP + phosphate + H(+)
Left side:
- 10-formyltetrahydrofolyl-(gamma-L-Glu)(n): POLYMER:13088; formula C15H15N6O4(C5H6NO3)n, charge (-1)(-1)n; polymer of CHEBI:134413
- L-glutamate [L-glutamate(1−)]: CHEBI:29985; formula C5H8NO4, charge -1; SMILES [NH3+][C@@H](CCC(=O)[O-])C(=O)[O-]
- ATP [ATP(4−)]: CHEBI:30616; formula C10H12N5O13P3, charge -4; SMILES Nc1ncnc2c1ncn2[C@@H]1O[C@H](COP(=O)([O-])OP(=O)([O-])OP(=O)([O-])[O-])[C@@H](O)[C@H]1O
Right side:
- 10-formyltetrahydrofolyl-(gamma-L-Glu)(n+1): POLYMER:14300; formula C15H15N6O4(C5H6NO3)n+1, charge (-1)(-1)n+1; polymer of CHEBI:134413
- ADP [ADP(3−)]: CHEBI:456216; formula C10H12N5O10P2, charge -3; SMILES Nc1ncnc2c1ncn2[C@@H]1O[C@H](COP(=O)([O-])OP(=O)([O-])[O-])[C@@H](O)[C@H]1O
- phosphate [hydrogenphosphate]: CHEBI:43474; formula HO4P, charge -2; SMILES O=P([O-])([O-])O
- H(+) [hydron]: CHEBI:15378; formula H, charge 1; SMILES [H+]
Status: approved, chemically balanced.

Enzymes curated in Swiss-Prot (6 proteins, 6 organisms):
- Escherichia coli (strain K12): folC (P08192; experimental; PMID:1989505, PMID:2985605)
- Lacticaseibacillus casei (Lactobacillus casei): fpgS (P15925; experimental; PMID:6138353)
- Buchnera aphidicola subsp. Acyrthosiphon pisum (strain APS) (Acyrthosiphon pisum symbiotic bacterium): folC (P57265; by similarity)
- Buchnera aphidicola subsp. Baizongia pistaciae (strain Bp): folC (Q89AT2; by similarity)
- Buchnera aphidicola subsp. Schizaphis graminum (strain Sg): folC (Q8K9X3; by similarity)
- Haemophilus influenzae (strain ATCC 51907 / DSM 11121 / KW20 / Rd): folC (P43775; by similarity)

Literature: PMID:1989505, PMID:6138353, PMID:2985605

Enzyme classification: EC 6.3.2.17, tetrahydrofolate synthase
Cross-references: EcoCyc FORMYLTHFGLUSYNTH-RXN; MetaCyc FORMYLTHFGLUSYNTH-RXN
Rhea entry RHEA:51904.
